L-leucine degradation I (MetaCyc pathway; reactions matched in BKMS-react)

- methylcrotonoyl-CoA carboxylase (EC 6.4.1.4) [Homo sapiens MCCC1, MCCC2; Mus musculus Mccc1, Mccc2; Arabidopsis thaliana MCCA, MCCB]; geranoyl-CoA carboxylase (EC 6.4.1.5): ATP + 3-methylcrotonoyl-CoA + HCO3- + H+ = ADP + phosphate + 3-methylglutaconyl-CoA
   note: natural substrates
   ids: KEGG R04138; MetaCyc METHYLCROTONYL-COA-CARBOXYLASE-RXN; SABIO-RK 3859; BRENDA BR156
- methylglutaconyl-CoA hydratase (EC 4.2.1.18) [Homo sapiens AUH; Mus musculus Auh]: (S)-3-hydroxy-3-methylglutaryl-CoA = trans-3-methylglutaconyl-CoA + H2O
   note: natural substrates
   ids: KEGG R02085; MetaCyc METHYLGLUTACONYL-COA-HYDRATASE-RXN; SABIO-RK 2095; BRENDA BR3388
- hydroxymethylglutaryl-CoA lyase (EC 4.1.3.4) [Homo sapiens HMGCLL1, HMGCL; Mus musculus Hmgcll1, Hmgcl; Arabidopsis thaliana HMGCL; Bacillus subtilis subsp. subtilis str. 168 yngG]: (S)-3-Hydroxy-3-methylglutaryl-CoA = acetyl-CoA + acetoacetate
   note: natural substrates
   ids: KEGG R01360; MetaCyc HYDROXYMETHYLGLUTARYL-COA-LYASE-RXN; SABIO-RK 1564; BRENDA BR395,BS416230
- aspartate transaminase (EC 2.6.1.1) [Homo sapiens GOT1L1, GOT1, GOT2; Mus musculus Got1l1, Got1, Got2; Saccharomyces cerevisiae S288C AAT2, AAT1; Escherichia coli K-12 aspC; Arabidopsis thaliana ASP1, ASP2, ASP3, ASP4, ASP5, PAT; Bacillus subtilis subsp. subtilis str. 168 aspB, yhdR]; alanine transaminase (EC 2.6.1.2) [Homo sapiens GPT, GPT2; Mus musculus Gpt, Gpt2; Saccharomyces cerevisiae S288C ALT1; Escherichia coli K-12 alaA, alaC; Arabidopsis thaliana ALAAT1, ALAAT2, GGAT1, GGAT2]; 2-aminoadipate transaminase (EC 2.6.1.39) [Homo sapiens AADAT; Mus musculus Aadat; Saccharomyces cerevisiae S288C ARO8]; branched-chain-amino-acid transaminase (EC 2.6.1.42) [Homo sapiens BCAT1, BCAT2; Mus musculus Bcat1, Bcat2; Saccharomyces cerevisiae S288C BAT1, BAT2; Escherichia coli K-12 ilvE; Arabidopsis thaliana BCAT1, BCAT2, BCAT3, BCAT5, BCAT6; Bacillus subtilis subsp. subtilis str. 168 ilvE, ilvK]; tyrosine transaminase (EC 2.6.1.5) [Homo sapiens TAT; Mus musculus Tat; Arabidopsis thaliana ISS1, TAT]; aromatic-amino-acid transaminase (EC 2.6.1.57) [Saccharomyces cerevisiae S288C ARO8, ARO9; Escherichia coli K-12 tyrB]; leucine transaminase (EC 2.6.1.6); 2-aminohexanoate transaminase (EC 2.6.1.67); methionine transaminase (EC 2.6.1.88) [Escherichia coli K-12 ybdL; Arabidopsis thaliana BCAT3, BCAT4, ISS1]; histidinol-phosphate transaminase (EC 2.6.1.9) [Saccharomyces cerevisiae S288C HIS5; Escherichia coli K-12 hisC; Arabidopsis thaliana HISN6A, HISN6B; Bacillus subtilis subsp. subtilis str. 168 hisC]: L-leucine + 2-oxoglutarate = 4-methyl-2-oxopentanoate + L-glutamate
   note: natural substrates
   ids: KEGG R01090; MetaCyc BRANCHED-CHAINAMINOTRANSFERLEU-RXN; SABIO-RK 1352; BRENDA BR47691
- isovaleryl-CoA dehydrogenase (EC 1.3.8.4) [Homo sapiens IVD; Mus musculus Ivd; Arabidopsis thaliana IVD]: 3-methylbutanoyl-CoA + oxidized electron-transfer flavoprotein + H+ = 3-methylcrotonyl-CoA + reduced electron-transfer flavoprotein
   note: natural substrates, generic, protein
   ids: MetaCyc RXN0-2301
- branched-chain alpha-keto acid dehydrogenase system (EC 1.2.1.25); 3-methyl-2-oxobutanoate dehydrogenase (2-methylpropanoyl-transferring) (EC 1.2.4.4) [Homo sapiens BCKDHA, BCKDHB; Mus musculus Bckdha, Bckdhb; Arabidopsis thaliana At1g21400, At5g09300, BCDH BETA1, DIN4; Bacillus subtilis subsp. subtilis str. 168 bfmBAA, bfmBAB]: 4-methyl-2-oxopentanoate + NAD+ + CoA = 3-methylbutanoyl-CoA + CO2 + NADH
   note: multi-step reaction   possibly identical to branched-chain alpha-keto acid dehydrogenase complex (see R01702+R04097+R07618); This reaction is the sum of three reactions.; natural substrates, multi-step reaction
   ids: KEGG R01651; MetaCyc 2KETO-4METHYL-PENTANOATE-DEHYDROG-RXN; SABIO-RK 1788; BRENDA BS231865
Gene names in square brackets are Swiss-Prot proteins with that EC number.